Pathway: UDP-N-acetyl-alpha-D-glucosamine biosynthesis
Organism: Escherichia coli (strain SE11)

Class: Nucleotide-sugar biosynthesis

Sub-pathway: N-acetyl-alpha-D-glucosamine 1-phosphate from alpha-D-glucosamine 6-phosphate (route II)
Step 2 of 2: Bifunctional protein GlmU, gene glmU (ECSE_4020), UniProt B6I3W7, EC 2.7.7.23, 2.3.1.157
  alpha-D-glucosamine 1-phosphate + acetyl-CoA = N-acetyl-alpha-D-glucosamine 1-phosphate + CoA + H(+) [RHEA:13725]
  N-acetyl-alpha-D-glucosamine 1-phosphate + UTP + H(+) = UDP-N-acetyl-alpha-D-glucosamine + diphosphate [RHEA:13509]
  Cofactors: Mg(2+)
  Location: Cytoplasm
  Evidence for the pathway: by sequence model

Sub-pathway: UDP-N-acetyl-alpha-D-glucosamine from N-acetyl-alpha-D-glucosamine 1-phosphate
Step 1 of 1: Bifunctional protein GlmU, gene glmU (ECSE_4020), UniProt B6I3W7, EC 2.7.7.23, 2.3.1.157
  alpha-D-glucosamine 1-phosphate + acetyl-CoA = N-acetyl-alpha-D-glucosamine 1-phosphate + CoA + H(+) [RHEA:13725]
  N-acetyl-alpha-D-glucosamine 1-phosphate + UTP + H(+) = UDP-N-acetyl-alpha-D-glucosamine + diphosphate [RHEA:13509]
  Cofactors: Mg(2+)
  Location: Cytoplasm
  Function: Catalyzes the last two sequential reactions in the de novo biosynthetic pathway for UDP-N-acetylglucosamine (UDP-GlcNAc). The C-terminal domain catalyzes the transfer of acetyl group from acetyl coenzyme A to glucosamine-1-phosphate (GlcN-1-P) to produce N-acetylglucosamine-1-phosphate (GlcNAc-1-P), which is converted into UDP-GlcNAc by the transfer of uridine 5-monophosphate (from uridine 5-triphosphate), a reaction catalyzed by the N-terminal domain.
  Evidence for the pathway: by sequence model
